# KIF7+SUFU
Organism: Homo sapiens
Identifier: complex of Q2M1P5_Q9UMX1

Regulation collected from pathway and interaction resources:
1. Signalling regulators without a cited paper, each activates KIF7+SUFU: EVC2+SMO, EVC+SMO, SMO [KEGG-MEDICUS]

Intercellular roles and location: intracellular